ArcA regulon (part 3 of 3)
Escherichia coli K-12 MG1655, RegulonDB 14.5

ArcA is a dual transcriptional regulator for Anoxic redox control . It acts primarily as a negative transcriptional regulator under anaerobic conditions. ArcA represses operons involved in respiratory metabolism, including those that encode products such as the tricarboxylic acid cycle enzymes, enzymes of the glyoxylate shunt, and enzymes of the pathway for fatty acid degradation . In addition, ArcA acts as a repressor for rpoS transcription . ArcA also activates a few operons encoding proteins involved in fermentative metabolism . It has been identified as global repressor of carbon oxidation pathways . Microarray analyses have identified a large number of genes affected by ArcA and have revealed that the Arc system and the FNR regulatory network overlap to a much greater extent than previously estimated .

Encoded by: arcA
Also called: CpxC; Dye; FexA; Msp; Seg; SfrA; ArcA; dye resistance protein; ArcA response regulator
Active forms: DNA-binding transcriptional dual regulator ArcA-phosphorylated
Regulator type: transcription factor
Targets: 238 genes (72 activated, 154 repressed, 12 both)
Sequences: binding site in capitals, flanks in lower case

Regulated transcription units and genes:
- sodA (promoter sodAp, sigma70): sodA, superoxide dismutase (Mn)
    repressor when phosphorylated, site aaagtacggcATTGATAATCATTTTcaatatcatt at -38.0 from the transcription start; weak evidence (binding of cellular extracts). PMID 8412671, 14711822
    repressor when phosphorylated, site atcattttcaATATCATTTAATTAActataatgaa at -21.0 from the transcription start; weak evidence (automated inference based on similarity to consensus sequences; binding of cellular extracts). PMID 8412671, 14711822
    repressor when phosphorylated, site tatcatttaaTTAACTATAATGAACcaactgctta at -10.0 from the transcription start; weak evidence (a person inferred or reviewed a computer inference of sequence function based on similarity to a consensus sequence.; binding of cellular extracts). PMID 8412671
- ssb (promoter ssbp3, sigma70): ssb, ssDNA-binding protein
    repressor when phosphorylated, site aatggtacaaTCGCGCGTTTACACTtattcagaac at 74.5 from the transcription start; strong evidence (a person inferred or reviewed a computer inference of sequence function based on similarity to a consensus sequence.; binding of purified proteins; gene expression analysis). PMID 16140472
    repressor when phosphorylated, site tttcccggaaCCGAGGTCACAACATagtaaaagcg at 31.5 from the transcription start; strong evidence (a person inferred or reviewed a computer inference of sequence function based on similarity to a consensus sequence.; binding of purified proteins; gene expression analysis). PMID 16140472
    repressor when phosphorylated, site attacccggaGTGTTGTGTAACAATgtctggccag at -9.5 from the transcription start; strong evidence (a person inferred or reviewed a computer inference of sequence function based on similarity to a consensus sequence.; binding of purified proteins; gene expression analysis). PMID 16140472
    repressor when phosphorylated, site ggcgatcacaAACGGTTAATTATGAcacaaattga at -72.5 from the transcription start; strong evidence (a person inferred or reviewed a computer inference of sequence function based on similarity to a consensus sequence.; binding of purified proteins; gene expression analysis). PMID 16140472
- uvrA (promoter uvrAp, sigma70): uvrA, UvrABC excision nuclease subunit A
    repressor when phosphorylated, site gttctgaataAGTGTAAACGCGCGAttgtaccatt at -148.5 from the transcription start; strong evidence (a person inferred or reviewed a computer inference of sequence function based on similarity to a consensus sequence.; binding of purified proteins; gene expression analysis). PMID 16140472
    repressor when phosphorylated, site cgcttttactATGTTGTGACCTCGGttccgggaaa at -105.5 from the transcription start; strong evidence (a person inferred or reviewed a computer inference of sequence function based on similarity to a consensus sequence.; binding of purified proteins; gene expression analysis). PMID 16140472
    repressor when phosphorylated, site ctggccagacATTGTTACACAACACtccgggtaat at -65.5 from the transcription start; strong evidence (a person inferred or reviewed a computer inference of sequence function based on similarity to a consensus sequence.; binding of purified proteins; gene expression analysis). PMID 16140472
    repressor when phosphorylated, site tcaatttgtgTCATAATTAACCGTTtgtgatcgcc at -2.5 from the transcription start; strong evidence (a person inferred or reviewed a computer inference of sequence function based on similarity to a consensus sequence.; binding of purified proteins; gene expression analysis). PMID 16140472
- oppABCDF (promoter oppAp, sigma28): oppA, oligopeptide ABC transporter periplasmic binding protein; oppB, murein tripeptide ABC transporter / oligopeptide ABC transporter inner membrane subunit OppB; oppC, murein tripeptide ABC transporter / oligopeptide ABC transporter inner membrane subunit OppC; oppD, murein tripeptide ABC transporter / oligopeptide ABC transporter ATP binding subunit OppD; oppF, murein tripeptide ABC transporter / oligopeptide ABC transporter ATP binding subunit OppF
    repressor when phosphorylated; weak evidence (automated inference based on similarity to consensus sequences; gene expression analysis). PMID 15699038
- rpoS (promoter rpoSp, sigma70): rpoS, RNA polymerase sigma factor RpoS
    repressor when phosphorylated, site tgaacagagtGCTAACAAAATGTTGccgaacaaca at 24.0 from the transcription start; strong evidence (binding of purified proteins; gene expression analysis). PMID 16291649
    repressor when phosphorylated, site agagcaaggaGTTGTGATCAAGCCTgcacaaaatt at -64.0 from the transcription start; strong evidence (binding of purified proteins; gene expression analysis). PMID 16291649
- nuoABCEFGHIJKLMN (promoter nuoAp2, sigma70): nuoA, NADH:quinone oxidoreductase subunit A; nuoB, NADH:quinone oxidoreductase subunit B; nuoC, NADH:quinone oxidoreductase subunit CD; nuoE, NADH:quinone oxidoreductase subunit E; nuoF, NADH:quinone oxidoreductase subunit F; nuoG, NADH:quinone oxidoreductase subunit G; nuoH, NADH:quinone oxidoreductase subunit H; nuoI, NADH:quinone oxidoreductase subunit I; nuoJ, NADH:quinone oxidoreductase subunit J; nuoK, NADH:quinone oxidoreductase subunit K; nuoL, NADH:quinone oxidoreductase subunit L; nuoM, NADH:quinone oxidoreductase subunit M; nuoN, NADH:quinone oxidoreductase subunit N
    repressor when phosphorylated, site tgctaatggtGTTGATATTATGTAAactaatgtga at -108.0 from the transcription start; confirmed evidence (binding of cellular extracts; site mutation; gene expression analysis; high-throughput genomic selex-chip evidence). PMID 15699038, 16140031, 8892825, 30225374, 7565112
- caiTABCDE (promoter caiTp, sigma70): caiT, L-carnitine:γ-butyrobetaine antiporter; caiA, crotonobetainyl-CoA reductase; caiB, γ-butyrobetainyl-CoA:carnitine CoA transferase; caiC, carnitine—CoA ligase; caiD, crotonobetainyl-CoA hydratase; caiE, putative transferase CaiE
    activator when phosphorylated, site tatattaaatGTTAACAAAAATAAAacaaacggga at 50.0 from the transcription start; weak evidence (automated inference based on similarity to consensus sequences; gene expression analysis). PMID 14711822
    activator when phosphorylated, site cgtccacgagGTTAATAATAATTATattaaatgtt at 28.0 from the transcription start; weak evidence (automated inference based on similarity to consensus sequences; gene expression analysis). PMID 14711822
    activator when phosphorylated, site cagagcataaCAAACTGATTATTAAtcaaaattaa at -101.0 from the transcription start; weak evidence (automated inference based on similarity to consensus sequences; gene expression analysis). PMID 14711822
    activator when phosphorylated, site caaactgattATTAATCAAAATTAAcgaaaaaacg at -91.0 from the transcription start; weak evidence (automated inference based on similarity to consensus sequences; gene expression analysis). PMID 14711822
- gatYZABCD (promoter gatYp, sigma70): gatY, tagatose-1,6-bisphosphate aldolase 2; gatZ, D-tagatose 6-phosphate 4-epimerase 2; gatA, galactitol-specific PTS enzyme IIA component; gatB, galactitol-specific PTS enzyme IIB component; gatC, galactitol-specific PTS enzyme IIC component; gatD, galactitol-1-phosphate 5-dehydrogenase
    repressor when phosphorylated; weak evidence (automated inference based on similarity to consensus sequences; gene expression analysis). PMID 15699038
- ndh (promoter ndhp, sigma70): ndh, NADH:quinone oxidoreductase II
    repressor when phosphorylated, site aaccattaatTAACAATTGGTTAATaaatttaagg at 68.0 from the transcription start; strong evidence (automated inference based on similarity to consensus sequences; gene expression analysis; high-throughput genomic selex-chip evidence). PMID 14711822, 22870390, 30225374
    repressor when phosphorylated, site ataaccattaATTAACAATTGGTTAataaatttaa at 66.0 from the transcription start; strong evidence (automated inference based on similarity to consensus sequences; gene expression analysis; high-throughput genomic selex-chip evidence). PMID 14711822, 22870390, 30225374
    repressor when phosphorylated, site gctatgttaaTAACCATTAATTAACaattggttaa at 57.0 from the transcription start; strong evidence (automated inference based on similarity to consensus sequences; gene expression analysis; high-throughput genomic selex-chip evidence). PMID 14711822, 22870390, 30225374
    repressor when phosphorylated, site taagagctatGTTAATAACCATTAAttaacaattg at 52.0 from the transcription start; strong evidence (automated inference based on similarity to consensus sequences; gene expression analysis; high-throughput genomic selex-chip evidence). PMID 14711822, 22870390, 30225374
    repressor when phosphorylated, site gtaacctgttGTTAATTAAGAGCTAtgttaataac at 36.0 from the transcription start; strong evidence (automated inference based on similarity to consensus sequences; gene expression analysis; high-throughput genomic selex-chip evidence). PMID 14711822, 22870390, 30225374
    repressor when phosphorylated, site cttttcagcaACAAAACTTGATTAAcatcaatttt at -57.0 from the transcription start; strong evidence (automated inference based on similarity to consensus sequences; gene expression analysis; high-throughput genomic selex-chip evidence). PMID 14711822, 22870390, 30225374
- fumB (promoter fumBp, sigma70): fumB, fumarase B
    activator when phosphorylated; weak evidence (gene expression analysis). PMID 9418241
- hemA-prfA-prmC (promoter hemAp1, sigma70): hemA, glutamyl-tRNA reductase; prfA, peptide chain release factor RF1; prmC, protein-(glutamine-N5) methyltransferase
    activator when phosphorylated; weak evidence (gene expression analysis). PMID 8071201, 8550494
- cyoABCDE (promoter cyoAp, sigma70): cyoA, cytochrome bo3 subunit 2; cyoB, cytochrome bo3 subunit 1; cyoC, cytochrome bo3 subunit 3; cyoD, cytochrome bo3 subunit 4; cyoE, heme O synthase
    repressor when phosphorylated, site ataattatttGTTAAATAATTGTTTtatttcacat at -200.0 from the transcription start; confirmed evidence (automated inference based on sequence pattern discovery; high-throughput chip-chip evidence; binding of cellular extracts; gene expression analysis; high-throughput expression microarray evidence; high-throughput dna affinity purification (dap) sequencing; high-throughput genomic selex-chip evidence). PMID 15699038, 24699140, 1315704, 8892825, 34824476, 30225374, 1957353
- sdhCDAB-sucABCD-sdhX (promoter sdhCp, sigma70): sdhC, succinate:quinone oxidoreductase, membrane protein SdhC; sdhD, succinate:quinone oxidoreductase, membrane protein SdhD; sdhA, succinate:quinone oxidoreductase, FAD binding protein; sdhB, succinate:quinone oxidoreductase, [Fe-S] cluster binding protein; b0725; sucA, subunit of E1(0) component of 2-oxoglutarate dehydrogenase; sucB, 2-oxoglutarate dehydrogenase E2 subunit; sucC, succinyl-CoA synthetase subunit β; sucD, succinyl-CoA synthetase subunit α; sdhX, small regulatory RNA SdhX
    activator when phosphorylated, site ttgtaacaacTTTGTTGAATGATTGtcaaattaga at -137.0 from the transcription start; strong evidence (binding of purified proteins; gene expression analysis; high-throughput genomic selex-chip evidence). PMID 9383149, 30225374
    activator when phosphorylated, site tgttacataaGTTAATCTTAGGTGAaataccgact at -211.0 from the transcription start; strong evidence (a person inferred or reviewed a computer inference of sequence function based on similarity to a consensus sequence.; gene expression analysis; high-throughput genomic selex-chip evidence). PMID 30225374, 9383149
    repressor when phosphorylated, site acaaagacctGTTAATCTGGACCTAcagaccatcc at 257.0 from the transcription start; strong evidence (binding of purified proteins; gene expression analysis). PMID 9383149
    repressor when phosphorylated, site atgtaggttaATTGTAATGATTTTGtgaacagcct at -32.0 from the transcription start; strong evidence (a person inferred or reviewed a computer inference of sequence function based on similarity to a consensus sequence.; binding of purified proteins; gene expression analysis). PMID 2964639, 8892825
    repressor when phosphorylated, site ggttaattgtAATGATTTTGTGAACagcctatact at -27.0 from the transcription start; weak evidence (a person inferred or reviewed a computer inference of sequence function based on similarity to a consensus sequence.; gene expression analysis). PMID 2964639, 9383149, 7783618, 9720032
- sucAB (promoter sucAp, sigma38): sucA, subunit of E1(0) component of 2-oxoglutarate dehydrogenase; sucB, 2-oxoglutarate dehydrogenase E2 subunit
    repressor when phosphorylated; strong evidence (binding of purified proteins; gene expression analysis). PMID 9209026, 8892825, 1957353
- fumAC (promoter fumAp, sigma70): fumA, fumarase A; fumC, fumarase C
    repressor when phosphorylated; weak evidence (gene expression analysis). PMID 7592392, 1957353
- fumC (promoter fumCp2, sigma38): fumC, fumarase C
    repressor when phosphorylated; weak evidence (gene expression analysis). PMID 7592392
- gltA (promoter gltAp1, sigma70): gltA, citrate synthase
    repressor when phosphorylated, site tgacaatcatTCAACAAAGTTGTTAcaaacattac at -47.0 from the transcription start; confirmed evidence (automated inference based on sequence pattern discovery; high-throughput chip-chip evidence; a person inferred or reviewed a computer inference of sequence function based on similarity to a consensus sequence.; binding of cellular extracts; gene expression analysis; high-throughput expression microarray evidence; high-throughput genomic selex-chip evidence). PMID 15699038, 16140031, 2201868, 24699140, 8051021, 8892825, 30225374
- icd (promoter icdAp1, sigma70): icd, isocitrate dehydrogenase
    repressor when phosphorylated, site caatagggtaGTATTGACAAGCCAAttacaaatca at -3.0 from the transcription start; confirmed evidence (a person inferred or reviewed a computer inference of sequence function based on similarity to a consensus sequence.; binding of purified proteins; gene expression analysis; high-throughput genomic selex-chip evidence). PMID 15699038, 16140031, 25161193, 9209047, 30225374
    repressor when phosphorylated, site aagccaattaCAAATCATTAACAAAaaattgctct at 16.0 from the transcription start; confirmed evidence (automated inference based on sequence pattern discovery; high-throughput chip-chip evidence; a person inferred or reviewed a computer inference of sequence function based on similarity to a consensus sequence.; binding of purified proteins; gene expression analysis; high-throughput expression microarray evidence; high-throughput genomic selex-chip evidence). PMID 15699038, 16140031, 24699140, 25161193, 9209047, 30225374
- mdh (promoter mdhp1, sigma70): mdh, malate dehydrogenase
    repressor when phosphorylated, site catatcttagTTTATCAATATAATAaggagtttag at 27.0 from the transcription start; weak evidence (binding of cellular extracts; gene expression analysis). PMID 15699038, 7592446, 8892825, 2201868
- fadD-sroD (promoter fadDp, sigma70): fadD, long-chain-fatty-acid—CoA ligase; sroD
    repressor when phosphorylated, site ggtatgatgaGTTAATATTATGTTAacggcatgta at -7.0 from the transcription start; confirmed evidence (automated inference based on similarity to consensus sequences; binding of purified proteins; automated inference based on sequence pattern discovery; high-throughput chip-chip evidence; high-throughput expression microarray evidence; high-throughput genomic selex-chip evidence). PMID 16849788, 24699140, 30225374
- lpdA (promoter lpdAp, sigma70): lpd, lipoamide dehydrogenase
    repressor when phosphorylated, site tttaaaaattGTTAACAATTTTGTAaaataccgac at -18.0 from the transcription start; confirmed evidence (automated inference based on similarity to consensus sequences; automated inference based on sequence pattern discovery; high-throughput chip-chip evidence; binding of purified proteins; high-throughput expression microarray evidence; gene expression analysis). PMID 15699038, 24699140, 8057842, 9868788, 14711822, 9720032
    repressor when phosphorylated, site cgtttgttgtTTAAAAATTGTTAACaattttgtaa at -27.0 from the transcription start; strong evidence (automated inference based on similarity to consensus sequences; automated inference based on sequence pattern discovery; high-throughput chip-chip evidence; high-throughput expression microarray evidence). PMID 24699140, 14711822
- treBC (promoter treBp, sigma70): treB, trehalose-specific PTS enzyme IIBC component; treC, trehalose-6-phosphate hydrolase
    activator when phosphorylated, site ggcgagcgtcGGTAATACGCCGTTAatgaaattcc at -237.0 from the transcription start; weak evidence (automated inference based on similarity to consensus sequences; gene expression analysis). PMID 14711822
- aldA (promoter aldAp, sigma70): aldA, aldehyde dehydrogenase A
    repressor when phosphorylated, site aaattgcccgTTTGTGAACCACTTGtttgcaaacg at -137.0 from the transcription start; strong evidence (a person inferred or reviewed a computer inference of sequence function based on similarity to a consensus sequence.; binding of purified proteins; high-throughput genomic selex-chip evidence). PMID 10071223, 30225374
    repressor when phosphorylated, site aacaatgtatTCACCGAAAACAAACatataaatca at 13.0 from the transcription start; confirmed evidence (binding of purified proteins; site mutation; automated inference based on similarity to consensus sequences; high-throughput genomic selex-chip evidence). PMID 10071223, 30225374, 14711822
    repressor when phosphorylated, site tgatgttaatTAACAATGTATTCACcgaaaacaaa at 2.0 from the transcription start; strong evidence (binding of purified proteins; automated inference based on similarity to consensus sequences; high-throughput genomic selex-chip evidence). PMID 10071223, 30225374, 14711822
    repressor when phosphorylated, site gatgattgatGTTAATTAACAATGTattcaccgaa at -5.0 from the transcription start; confirmed evidence (binding of purified proteins; site mutation; a person inferred or reviewed a computer inference of sequence function based on similarity to a consensus sequence.; automated inference based on sequence pattern discovery; high-throughput chip-chip evidence; high-throughput expression microarray evidence; high-throughput genomic selex-chip evidence). PMID 10071223, 24699140, 30225374, 14711822
    repressor when phosphorylated, site aaagtcgctcGTTACGTTAAAAATTgcccgtttgt at -157.0 from the transcription start; strong evidence (a person inferred or reviewed a computer inference of sequence function based on similarity to a consensus sequence.; binding of purified proteins; high-throughput genomic selex-chip evidence). PMID 10071223, 30225374
- cydDC (promoter cydDp, sigma70): cydD, heme ABC transporter subunit CydD; cydC, heme ABC transporter subunit CydC
    activator when phosphorylated, site caaaataattTTACAAATCAGTAACaaaagtaaag at -44.0 from the transcription start; strong evidence (automated inference based on sequence pattern discovery; high-throughput chip-chip evidence; gene expression analysis; high-throughput expression microarray evidence; high-throughput dna affinity purification (dap) sequencing). PMID 16140031, 24699140, 34824476
- glcDEFGBA (promoter glcDp, sigma70): glcD, glycolate dehydrogenase, predicted FAD-linked subunit; glcE, glycolate dehydrogenase, predicted FAD-binding subunit; glcF, glycolate dehydrogenase, [Fe-S] subunit; glcG, putative heme-binding protein GlcG; glcB, malate synthase G; glcA, glycolate/lactate:H+ symporter GlcA
    repressor when phosphorylated, site tatgttacatCAATTTAACATTGAGttaaccaaga at -104.0 from the transcription start; confirmed evidence (automated inference based on similarity to consensus sequences; automated inference based on sequence pattern discovery; high-throughput chip-chip evidence; binding of purified proteins; gene expression analysis; high-throughput dna affinity purification (dap) sequencing; high-throughput genomic selex-chip evidence). PMID 14711822, 9880556, 34824476, 30225374, 24699140
    repressor when phosphorylated, site aagtgattatGTTACATCAATTTAAcattgagtta at -111.0 from the transcription start; confirmed evidence (automated inference based on sequence pattern discovery; high-throughput chip-chip evidence; binding of purified proteins; gene expression analysis; high-throughput dna affinity purification (dap) sequencing; high-throughput genomic selex-chip evidence). PMID 9880556, 34824476, 30225374, 24699140
- cadBA (promoter cadBp, sigma70): cadB, lysine:cadaverine antiporter; cadA, lysine decarboxylase 1
    repressor when phosphorylated, site ataatttttaTTACATAAATTTAACcagagaatgt at -179.0 from the transcription start; weak evidence (automated inference based on similarity to consensus sequences; gene expression analysis). PMID 14711822
- ackA (promoter ackAp, sigma32): ackA, acetate kinase
    activator when phosphorylated; weak evidence (gene expression analysis). PMID 15988767
- rpsJ-rplCDWB-rpsS-rplV-rpsC-rplP-rpmC-rpsQ (promoter rpsJp, sigma70): rpsJ, 30S ribosomal subunit protein S10; rplC, 50S ribosomal subunit protein L3; rplD, 50S ribosomal subunit protein L4; rplW, 50S ribosomal subunit protein L23; rplB, 50S ribosomal subunit protein L2; rpsS, 30S ribosomal subunit protein S19; rplV, 50S ribosomal subunit protein L22; rpsC, 30S ribosomal subunit protein S3; rplP, 50S ribosomal subunit protein L16; rpmC, 50S ribosomal subunit protein L29; rpsQ, 30S ribosomal subunit protein S17
    repressor when phosphorylated; weak evidence (automated inference based on similarity to consensus sequences; gene expression analysis). PMID 15699038
- aceEF (promoter aceEp1, sigma70): aceE, pyruvate dehydrogenase E1 component; aceF, pyruvate dehydrogenase E2 subunit
    repressor when phosphorylated; weak evidence (gene expression analysis). PMID 15988767
- ssb (promoter ssbp2, sigma70): ssb, ssDNA-binding protein
    repressor when phosphorylated, site ggcgatcacaAACGGTTAATTATGAcacaaattga at -141.5 from the transcription start; strong evidence (a person inferred or reviewed a computer inference of sequence function based on similarity to a consensus sequence.; binding of purified proteins; gene expression analysis). PMID 16140472
    repressor when phosphorylated, site attacccggaGTGTTGTGTAACAATgtctggccag at -78.5 from the transcription start; strong evidence (a person inferred or reviewed a computer inference of sequence function based on similarity to a consensus sequence.; binding of purified proteins; gene expression analysis). PMID 16140472
    repressor when phosphorylated, site aatggtacaaTCGCGCGTTTACACTtattcagaac at 5.5 from the transcription start; strong evidence (a person inferred or reviewed a computer inference of sequence function based on similarity to a consensus sequence.; binding of purified proteins; gene expression analysis). PMID 16140472
    repressor when phosphorylated, site tttcccggaaCCGAGGTCACAACATagtaaaagcg at -38.5 from the transcription start; strong evidence (a person inferred or reviewed a computer inference of sequence function based on similarity to a consensus sequence.; binding of purified proteins; gene expression analysis). PMID 16140472
- ssb (promoter ssbp1, sigma70): ssb, ssDNA-binding protein
    repressor when phosphorylated, site ggcgatcacaAACGGTTAATTATGAcacaaattga at -153.5 from the transcription start; strong evidence (a person inferred or reviewed a computer inference of sequence function based on similarity to a consensus sequence.; binding of purified proteins; gene expression analysis). PMID 16140472
    repressor when phosphorylated, site attacccggaGTGTTGTGTAACAATgtctggccag at -90.5 from the transcription start; strong evidence (a person inferred or reviewed a computer inference of sequence function based on similarity to a consensus sequence.; binding of purified proteins; gene expression analysis). PMID 16140472
    repressor when phosphorylated, site tttcccggaaCCGAGGTCACAACATagtaaaagcg at -50.5 from the transcription start; strong evidence (a person inferred or reviewed a computer inference of sequence function based on similarity to a consensus sequence.; binding of purified proteins; gene expression analysis). PMID 16140472
    repressor when phosphorylated, site aatggtacaaTCGCGCGTTTACACTtattcagaac at -7.5 from the transcription start; strong evidence (a person inferred or reviewed a computer inference of sequence function based on similarity to a consensus sequence.; binding of purified proteins; gene expression analysis). PMID 16140472
- ubiCA (promoter ubiCp, sigma70): ubiC, chorismate lyase; ubiA, 4-hydroxybenzoate octaprenyltransferase
    repressor when phosphorylated; weak evidence (gene expression analysis). PMID 15902464
- fadIJ (promoter fadIp, sigma70): fadI, 3-ketoacyl-CoA thiolase FadI; fadJ, anaerobic multifunctional fatty acid oxidation complex subunit alpha
    repressor when phosphorylated, site ttggctaaatGTAAAAAAATGGTTAagactatgat at -17.0 from the transcription start; strong evidence (automated inference based on similarity to consensus sequences; binding of purified proteins; gene expression analysis). PMID 16849788
- rutABCDEFG (promoter rutAp, sigma54): rutA, pyrimidine monooxygenase RutA; rutB, ureidoacrylate amidohydrolase; rutC, 3-aminoacrylate deaminase; rutD, putative aminoacrylate hydrolase RutD; rutE, probable malonic semialdehyde reductase; rutF, FMN reductase RutF; rutG, pyrimidine:H+ symporter
    activator when phosphorylated, site ctgttttgacCGTTTAGTCCACTTTttaccagata at -97.0 from the transcription start; strong evidence (automated inference based on similarity to consensus sequences; gene expression analysis; high-throughput genomic selex-chip evidence). PMID 15699038, 30225374
- cydAB (promoter cydAp3, sigma70): cydA, cytochrome bd-I subunit 1; cydB, cytochrome bd-I subunit 2
    activator when phosphorylated; weak evidence (automated inference based on similarity to consensus sequences; gene expression analysis). PMID 10998176, 11123679, 16140031, 16980446, 33318202
- cydAB (promoter cydAp4, sigma70): cydA, cytochrome bd-I subunit 1; cydB, cytochrome bd-I subunit 2
    activator when phosphorylated; weak evidence (automated inference based on similarity to consensus sequences; gene expression analysis). PMID 10998176, 11123679, 16140031, 16980446, 33318202
- dcuC (promoter dcuCp): dcuC, anaerobic C4-dicarboxylate transporter DcuC
    activator when phosphorylated, site gcttgttcaaGTTAAATATTTCCGCgcatcgatta at -340.0 from the transcription start; weak evidence (a person inferred or reviewed a computer inference of sequence function based on similarity to a consensus sequence.; gene expression analysis). PMID 10368146
- ydeA (promoter ydeAp): ydeA, putative exporter YdeA
    repressor when phosphorylated, site aatgcattgtATTCACATCATTAACcgttttaaga at 16.0 from the transcription start; weak evidence (automated inference based on similarity to consensus sequences; gene expression analysis). PMID 14711822
- ptsG (promoter ptsGp1): ptsG, glucose-specific PTS enzyme IIBC component
    repressor when phosphorylated, site tgtgacatatGTTTTGTCAAAATGTgcaacttctc at -85.0 from the transcription start; strong evidence (binding of purified proteins; gene expression analysis). PMID 15252051
    repressor when phosphorylated, site tattttactcTGTGTAATAAATAAAgggcgcttag at 2.0 from the transcription start; strong evidence (binding of purified proteins; gene expression analysis). PMID 15252051
    repressor when phosphorylated, site atgatctgaaGTTGAAACGTGATAGccgtcaaaca at -48.0 from the transcription start; strong evidence (binding of purified proteins; gene expression analysis). PMID 15252051
- grcA (promoter grcAp1, sigma70): grcA, stress-induced alternate pyruvate formate-lyase subunit
    activator when phosphorylated, site ttcacacccgCATAAGTTGATGTAAaacaataaaa at -99.0 from the transcription start; weak evidence (a person inferred or reviewed a computer inference of sequence function based on similarity to a consensus sequence.; gene expression analysis). PMID 11932447
    activator when phosphorylated, site tgatgtaaaaCAATAAAATCCATTTgcgaccatac at -82.0 from the transcription start; weak evidence (a person inferred or reviewed a computer inference of sequence function based on similarity to a consensus sequence.; gene expression analysis). PMID 11932447
